Organism: Mus musculus
Source: miRTarBase
Content: experimentally tested microRNA to target interactions; genes are those of the organism named

Weak evidence from HITS-CLIP聽, PMID 24038734 (3):
- Cd99 (CD99 antigen)
- Timp3 (tissue inhibitor of metalloproteinase 3)
- Tmem127 (transmembrane protein 127)

microRNA: hsa-miR-17-3p
